Reactions recorded in BMDB (Bos taurus)

DG(14:0/16:1(9Z)/0:0) + Eicosanoyl-CoA => TG(14:0/16:1(9Z)/20:0)[iso6] + Coenzyme A; enzyme: diacylglycerol o-acyltransferase 1
DG(14:0/16:1(9Z)/0:0) + Gondoyl-CoA => TG(14:0/16:1(9Z)/20:1(11Z))[iso6] + Coenzyme A; enzyme: diacylglycerol o-acyltransferase 1
DG(14:0/16:1(9Z)/0:0) + 5Z,8Z,11Z,14Z-eicosatetraenonyl-CoA => TG(14:0/16:1(9Z)/20:4(5Z,8Z,11Z,14Z)) + Coenzyme A; enzyme: diacylglycerol o-acyltransferase 1
DG(14:0/16:1(9Z)/0:0) + Docosanoyl-CoA => TG(14:0/16:1(9Z)/22:0) + Coenzyme A; enzyme: diacylglycerol o-acyltransferase 1
DG(14:0/16:1(9Z)/0:0) + Erucoyl-CoA => TG(14:0/16:1(9Z)/22:1(13Z)) + Coenzyme A; enzyme: diacylglycerol o-acyltransferase 1
DG(14:0/16:1(9Z)/0:0) + Clupanodonyl CoA => TG(14:0/16:1(9Z)/22:5(7Z,10Z,13Z,16Z,19Z)) + Coenzyme A; enzyme: diacylglycerol o-acyltransferase 1
DG(14:0/16:1(9Z)/0:0) + Tetracosanoyl-CoA => TG(14:0/16:1(9Z)/24:0) + Coenzyme A; enzyme: diacylglycerol o-acyltransferase 1
DG(14:0/18:0/0:0) + Stearoyl-CoA => TG(14:0/18:0/18:0) + Coenzyme A; enzyme: diacylglycerol o-acyltransferase 1
DG(14:0/18:0/0:0) + Oleoyl-CoA => TG(14:0/18:0/18:1(9Z))[iso6] + Coenzyme A; enzyme: diacylglycerol o-acyltransferase 1
DG(14:0/18:0/0:0) + Gamma-linolenoyl-CoA => TG(14:0/18:0/18:3(6Z,9Z,12Z))[iso6] + Coenzyme A; enzyme: diacylglycerol o-acyltransferase 1
DG(14:0/18:0/0:0) + Eicosanoyl-CoA => TG(14:0/18:0/20:0) + Coenzyme A; enzyme: diacylglycerol o-acyltransferase 1
DG(14:0/18:0/0:0) + Gondoyl-CoA => TG(14:0/18:0/20:1(11Z)) + Coenzyme A; enzyme: diacylglycerol o-acyltransferase 1
DG(14:0/18:0/0:0) + 5Z,8Z,11Z,14Z-eicosatetraenonyl-CoA => TG(14:0/18:0/20:4(5Z,8Z,11Z,14Z))[iso6] + Coenzyme A; enzyme: diacylglycerol o-acyltransferase 1
DG(14:0/18:0/0:0) + Docosanoyl-CoA => TG(14:0/18:0/22:0) + Coenzyme A; enzyme: diacylglycerol o-acyltransferase 1
DG(14:0/18:0/0:0) + Erucoyl-CoA => TG(14:0/18:0/22:1(13Z)) + Coenzyme A; enzyme: diacylglycerol o-acyltransferase 1
DG(14:0/18:0/0:0) + Clupanodonyl CoA => TG(14:0/18:0/22:5(7Z,10Z,13Z,16Z,19Z))[iso6] + Coenzyme A; enzyme: diacylglycerol o-acyltransferase 1
DG(14:0/18:0/0:0) + Tetracosanoyl-CoA => TG(14:0/18:0/24:0) + Coenzyme A; enzyme: diacylglycerol o-acyltransferase 1
DG(14:0/18:1(11Z)/0:0) + Oleoyl-CoA => TG(14:0/18:1(11Z)/18:1(9Z)) + Coenzyme A; enzyme: diacylglycerol o-acyltransferase 1
DG(14:0/18:1(11Z)/0:0) + Gamma-linolenoyl-CoA => TG(14:0/18:1(11Z)/18:3(6Z,9Z,12Z)) + Coenzyme A; enzyme: diacylglycerol o-acyltransferase 1
DG(14:0/18:1(11Z)/0:0) + Eicosanoyl-CoA => TG(14:0/18:1(11Z)/20:0) + Coenzyme A; enzyme: diacylglycerol o-acyltransferase 1
DG(14:0/18:1(11Z)/0:0) + Gondoyl-CoA => TG(14:0/18:1(11Z)/20:1(11Z)) + Coenzyme A; enzyme: diacylglycerol o-acyltransferase 1
DG(14:0/18:1(11Z)/0:0) + 5Z,8Z,11Z,14Z-eicosatetraenonyl-CoA => TG(14:0/18:1(11Z)/20:4(5Z,8Z,11Z,14Z)) + Coenzyme A; enzyme: diacylglycerol o-acyltransferase 1
DG(14:0/18:1(11Z)/0:0) + Docosanoyl-CoA => TG(14:0/18:1(11Z)/22:0) + Coenzyme A; enzyme: diacylglycerol o-acyltransferase 1
DG(14:0/18:1(11Z)/0:0) + Erucoyl-CoA => TG(14:0/18:1(11Z)/22:1(13Z)) + Coenzyme A; enzyme: diacylglycerol o-acyltransferase 1
DG(14:0/18:1(11Z)/0:0) + Clupanodonyl CoA => TG(14:0/18:1(11Z)/22:5(7Z,10Z,13Z,16Z,19Z)) + Coenzyme A; enzyme: diacylglycerol o-acyltransferase 1
DG(14:0/18:1(11Z)/0:0) + Tetracosanoyl-CoA => TG(14:0/18:1(11Z)/24:0) + Coenzyme A; enzyme: diacylglycerol o-acyltransferase 1
DG(14:0/18:1(9Z)/0:0) + Oleoyl-CoA => TG(14:0/18:1(9Z)/18:1(9Z))[iso3] + Coenzyme A; enzyme: diacylglycerol o-acyltransferase 1
DG(14:0/18:1(9Z)/0:0) + Gamma-linolenoyl-CoA => TG(14:0/18:1(9Z)/18:3(6Z,9Z,12Z))[iso6] + Coenzyme A; enzyme: diacylglycerol o-acyltransferase 1
DG(14:0/18:1(9Z)/0:0) + Eicosanoyl-CoA => TG(14:0/18:1(9Z)/20:0) + Coenzyme A; enzyme: diacylglycerol o-acyltransferase 1
DG(14:0/18:1(9Z)/0:0) + Gondoyl-CoA => TG(14:0/18:1(9Z)/20:1(11Z))[iso6] + Coenzyme A; enzyme: diacylglycerol o-acyltransferase 1
DG(14:0/18:1(9Z)/0:0) + 5Z,8Z,11Z,14Z-eicosatetraenonyl-CoA => TG(14:0/18:1(9Z)/20:4(5Z,8Z,11Z,14Z))[iso6] + Coenzyme A; enzyme: diacylglycerol o-acyltransferase 1
DG(14:0/18:1(9Z)/0:0) + Docosanoyl-CoA => TG(14:0/18:1(9Z)/22:0) + Coenzyme A; enzyme: diacylglycerol o-acyltransferase 1
DG(14:0/18:1(9Z)/0:0) + Erucoyl-CoA => TG(14:0/18:1(9Z)/22:1(13Z)) + Coenzyme A; enzyme: diacylglycerol o-acyltransferase 1
DG(14:0/18:1(9Z)/0:0) + Clupanodonyl CoA => TG(14:0/18:1(9Z)/22:5(7Z,10Z,13Z,16Z,19Z))[iso6] + Coenzyme A; enzyme: diacylglycerol o-acyltransferase 1
DG(14:0/18:1(9Z)/0:0) + Tetracosanoyl-CoA => TG(14:0/18:1(9Z)/24:0) + Coenzyme A; enzyme: diacylglycerol o-acyltransferase 1
DG(14:0/18:2(9Z,12Z)/0:0) + Gamma-linolenoyl-CoA => TG(14:0/18:2(9Z,12Z)/18:3(6Z,9Z,12Z)) + Coenzyme A; enzyme: diacylglycerol o-acyltransferase 1
DG(14:0/18:2(9Z,12Z)/0:0) + Eicosanoyl-CoA => TG(14:0/18:2(9Z,12Z)/20:0)[iso6] + Coenzyme A; enzyme: diacylglycerol o-acyltransferase 1
DG(14:0/18:2(9Z,12Z)/0:0) + Gondoyl-CoA => TG(14:0/18:2(9Z,12Z)/20:1(11Z))[iso6] + Coenzyme A; enzyme: diacylglycerol o-acyltransferase 1
DG(14:0/18:2(9Z,12Z)/0:0) + 5Z,8Z,11Z,14Z-eicosatetraenonyl-CoA => TG(14:0/18:2(9Z,12Z)/20:4(5Z,8Z,11Z,14Z)) + Coenzyme A; enzyme: diacylglycerol o-acyltransferase 1
DG(14:0/18:2(9Z,12Z)/0:0) + Docosanoyl-CoA => TG(14:0/18:2(9Z,12Z)/22:0)[iso6] + Coenzyme A; enzyme: diacylglycerol o-acyltransferase 1
DG(14:0/18:2(9Z,12Z)/0:0) + Erucoyl-CoA => TG(14:0/18:2(9Z,12Z)/22:1(13Z)) + Coenzyme A; enzyme: diacylglycerol o-acyltransferase 1
DG(14:0/18:2(9Z,12Z)/0:0) + Clupanodonyl CoA => TG(14:0/18:2(9Z,12Z)/22:5(7Z,10Z,13Z,16Z,19Z)) + Coenzyme A; enzyme: diacylglycerol o-acyltransferase 1
DG(14:0/18:2(9Z,12Z)/0:0) + Tetracosanoyl-CoA => TG(14:0/18:2(9Z,12Z)/24:0) + Coenzyme A; enzyme: diacylglycerol o-acyltransferase 1
DG(14:0/18:3(6Z,9Z,12Z)/0:0) + Gamma-linolenoyl-CoA => TG(14:0/18:3(6Z,9Z,12Z)/18:3(6Z,9Z,12Z)) + Coenzyme A; enzyme: diacylglycerol o-acyltransferase 1
DG(14:0/18:3(6Z,9Z,12Z)/0:0) + Eicosanoyl-CoA => TG(14:0/18:3(6Z,9Z,12Z)/20:0)[iso6] + Coenzyme A; enzyme: diacylglycerol o-acyltransferase 1
DG(14:0/18:3(6Z,9Z,12Z)/0:0) + Gondoyl-CoA => TG(14:0/18:3(6Z,9Z,12Z)/20:1(11Z))[iso6] + Coenzyme A; enzyme: diacylglycerol o-acyltransferase 1
DG(14:0/18:3(6Z,9Z,12Z)/0:0) + 5Z,8Z,11Z,14Z-eicosatetraenonyl-CoA => TG(14:0/18:3(6Z,9Z,12Z)/20:4(5Z,8Z,11Z,14Z)) + Coenzyme A; enzyme: diacylglycerol o-acyltransferase 1
DG(14:0/18:3(6Z,9Z,12Z)/0:0) + Docosanoyl-CoA => TG(14:0/18:3(6Z,9Z,12Z)/22:0)[iso6] + Coenzyme A; enzyme: diacylglycerol o-acyltransferase 1
DG(14:0/18:3(6Z,9Z,12Z)/0:0) + Erucoyl-CoA => TG(14:0/18:3(6Z,9Z,12Z)/22:1(13Z)) + Coenzyme A; enzyme: diacylglycerol o-acyltransferase 1
DG(14:0/18:3(6Z,9Z,12Z)/0:0) + Clupanodonyl CoA => TG(14:0/18:3(6Z,9Z,12Z)/22:5(7Z,10Z,13Z,16Z,19Z)) + Coenzyme A; enzyme: diacylglycerol o-acyltransferase 1
DG(14:0/18:3(6Z,9Z,12Z)/0:0) + Tetracosanoyl-CoA => TG(14:0/18:3(6Z,9Z,12Z)/24:0) + Coenzyme A; enzyme: diacylglycerol o-acyltransferase 1
DG(14:0/18:3(9Z,12Z,15Z)/0:0) + Eicosanoyl-CoA => TG(14:0/18:3(9Z,12Z,15Z)/20:0)[iso6] + Coenzyme A; enzyme: diacylglycerol o-acyltransferase 1
DG(14:0/18:3(9Z,12Z,15Z)/0:0) + Gondoyl-CoA => TG(14:0/18:3(9Z,12Z,15Z)/20:1(11Z))[iso6] + Coenzyme A; enzyme: diacylglycerol o-acyltransferase 1
DG(14:0/18:3(9Z,12Z,15Z)/0:0) + 5Z,8Z,11Z,14Z-eicosatetraenonyl-CoA => TG(14:0/18:3(9Z,12Z,15Z)/20:4(5Z,8Z,11Z,14Z)) + Coenzyme A; enzyme: diacylglycerol o-acyltransferase 1
DG(14:0/18:3(9Z,12Z,15Z)/0:0) + Docosanoyl-CoA => TG(14:0/18:3(9Z,12Z,15Z)/22:0)[iso6] + Coenzyme A; enzyme: diacylglycerol o-acyltransferase 1
DG(14:0/18:3(9Z,12Z,15Z)/0:0) + Erucoyl-CoA => TG(14:0/18:3(9Z,12Z,15Z)/22:1(13Z)) + Coenzyme A; enzyme: diacylglycerol o-acyltransferase 1
DG(14:0/18:3(9Z,12Z,15Z)/0:0) + Clupanodonyl CoA => TG(14:0/18:3(9Z,12Z,15Z)/22:5(7Z,10Z,13Z,16Z,19Z)) + Coenzyme A; enzyme: diacylglycerol o-acyltransferase 1
DG(14:0/18:3(9Z,12Z,15Z)/0:0) + Tetracosanoyl-CoA => TG(14:0/18:3(9Z,12Z,15Z)/24:0) + Coenzyme A; enzyme: diacylglycerol o-acyltransferase 1
DG(14:0/18:4(6Z,9Z,12Z,15Z)/0:0) + Eicosanoyl-CoA => TG(14:0/18:4(6Z,9Z,12Z,15Z)/20:0)[iso6] + Coenzyme A; enzyme: diacylglycerol o-acyltransferase 1
DG(14:0/18:4(6Z,9Z,12Z,15Z)/0:0) + Gondoyl-CoA => TG(14:0/18:4(6Z,9Z,12Z,15Z)/20:1(11Z))[iso6] + Coenzyme A; enzyme: diacylglycerol o-acyltransferase 1